An enzyme

## Reaction
  ent-copalyl diphosphate = ent-beyerene + diphosphate

## Reactions in KEGG
  ent-Copalyl diphosphate <=> ent-Beyerene + Diphosphate (R13313)

## Substrates
  ent-copalyl diphosphate

## Products
  ent-beyerene; diphosphate

Name of this enzyme: ent-beyerene synthase
EC 4.2.3.229
Class: Lyases > Carbon-oxygen lyases > Acting on phosphates
Systematic name: ent-copalyl-diphosphate diphosphate-lyase (cyclizing, ent-beyerene-forming)
Also called: ent-kaurene synthase like 2; RcKSL4; OsKSL2; PpCPS/KS (ambiguous)

## Comment
  The enzyme has been shown to occur in castor bean (Ricinus communis) and rice (Oryza sativa). ent-Beyerene is also a product of EC 4.2.3.19 (ent-kaurene synthase) of the moss Physcomitrella patens.

## Orthologs
  ent-beyerene synthase (KSL2, K27637)
  ent-copalyl diphosphate/ent-kaurene/ent-beyerene synthase (CPS-KS, K27636)

## History
  EC 4.2.3.229 created 2024

## References
  Jackson AJ et al. Biochemical characterization of the castor bean ent-kaurene synthase(-like) family supports quantum chemical view of diterpene cyclization. Phytochemistry 103:13-21 (2014) PMID:24810014
  Tezuka D et al. The rice ent-KAURENE SYNTHASE LIKE 2 encodes a functional ent-beyerene synthase. Biochem Biophys Res Commun 460:766-71 (2015) PMID:25824047
  Zhan X et al. Additional diterpenes from Physcomitrella patens synthesized by copalyl diphosphate/kaurene synthase (PpCPS/KS). Plant Physiol Biochem 96:110-4 (2015) PMID:26248039
